MNXR162778: reaction in the MetaNetX namespace

Reaction: 1-octadecanoyl-sn-glycerol 3-phosphate (MNXM1093475) + CoA (MNXM727276) = Sn-glycerol-3-phosphate (MNXM1094126) + Stearoyl-CoA (MNXM1094143)
Not balanced or not checked.
Compounds:
- 1-octadecanoyl-sn-glycerol 3-phosphate (MNXM1093475; biggM:oct1decg3p)
- CoA (MNXM727276; chebi:57287), C21H32N7O16P3S, charge -4, SMILES CC(C)(COP(=O)([O-])OP(=O)([O-])OC[C@H]1O[C@@H](N2C=NC3=C2N=CN=C3N)[C@H](O)[C@@H]1OP(=O)([O-])[O-])[C@@H](O)C(=O)NCCC(=O)NCCS
- Sn-glycerol-3-phosphate (MNXM1094126; biggM:sng3p)
- Stearoyl-CoA (MNXM1094143; biggM:srcoa)

The same reaction in each source database:
- BiGG SRGO: Coenzyme A + 1-octadecanoyl-sn-glycerol 3-phosphate = Sn-glycerol-3-phosphate + Stearoyl-CoA
